Caption: Model of cyanobacterial metabolism during cyanophage infection. (A) In uninfected cells, four interrelated pathways combine to make DNA building blocks (nucleotides): the light reactions of photosynthesis, the Calvin cycle (the so-called “dark reactions” of photosynthesis), the pentose phosphate pathway, and nucleotide biosynthesis. (B) In infected cells, host-like genes (blue ovals) acquired by phage over evolutionary time are proposed to augment or inhibit key steps in host metabolism, leading to increased nucleotide biosynthesis for phage reproduction.
Paper: Phage auxiliary metabolic genes and the redirection of cyanobacterial host carbon metabolism. Luke R. Thompson, et al. Proc Natl Acad Sci U S A. 2011 Sep 27;108(39):E757-E764. PMC3182688, F1
Pathway figure: Model of cyanobacterial metabolism during cyanophage infection
